Reaction: C60 Medium chain length aliphatic Polyhydroxyalkanoate [side 1] = C60 Medium chain length aliphatic Polyhydroxyalkanoate [side 2]
Mass and charge balanced. Transport between compartments.
Compounds:
- C60 Medium chain length aliphatic Polyhydroxyalkanoate (MNXM1092049; biggM:C60aPHA)

The same reaction in each source database:
- BiGG: C60 Medium chain length aliphatic Polyhydroxyalkanoate [model boundary] = C60 Medium chain length aliphatic Polyhydroxyalkanoate [cytosol]

Names: C60aPHA demand

Source identifiers: BiGG DM_C60aPHA_c
MetaNetX MNXR155879
